Pathway: L-tryptophan biosynthesis
Organism: Granulibacter bethesdensis (strain ATCC BAA-1260 / CGDNIH1)

Class: Amino-acid biosynthesis

Sub-pathway: L-tryptophan from chorismate
Step 2 of 5: Anthranilate phosphoribosyltransferase, gene trpD (GbCGDNIH1_0820), UniProt Q0BTY4, EC 2.4.2.18
  N-(5-phospho-beta-D-ribosyl)anthranilate + diphosphate = 5-phospho-alpha-D-ribose 1-diphosphate + anthranilate [RHEA:11768]
  Cofactors: Mg(2+)
  Evidence for the pathway: by sequence model
Step 3 of 5: N-(5'-phosphoribosyl)anthranilate isomerase, gene trpF (GbCGDNIH1_2017), UniProt Q0BQI7, EC 5.3.1.24
  N-(5-phospho-beta-D-ribosyl)anthranilate = 1-(2-carboxyphenylamino)-1-deoxy-D-ribulose 5-phosphate [RHEA:21540]
  Evidence for the pathway: by sequence model
Step 5 of 5: Tryptophan synthase alpha chain, gene trpA (GbCGDNIH1_2014), UniProt Q0BQJ0, EC 4.2.1.20
  (1S,2R)-1-C-(indol-3-yl)glycerol 3-phosphate + L-serine = D-glyceraldehyde 3-phosphate + L-tryptophan + H2O [RHEA:10532]
  Function: The alpha subunit is responsible for the aldol cleavage of indoleglycerol phosphate to indole and glyceraldehyde 3-phosphate.
  Evidence for the pathway: by sequence model
